MNXR137125: D-Glucosamine 6-phosphate transport via proton symport

Reaction: PMF (MNXM01) [side 1] + alpha-D-glucosamine 6-phosphate (MNXM1104065) [side 1] = PMF (MNXM01) [side 2] + alpha-D-glucosamine 6-phosphate (MNXM1104065) [side 2]
Mass and charge balanced. Transport between compartments.
Compounds:
- PMF (MNXM01; mnx:PMF), H, charge 1, SMILES [H+]
- alpha-D-glucosamine 6-phosphate (MNXM1104065; chebi:75989), C6H13NO8P, charge -1, SMILES [NH3+][C@@H]1[C@@H](O)[C@H](O)[C@@H](COP(=O)([O-])[O-])O[C@@H]1O

The same reaction in each source database:
- ModelSEED rxn12617 (D-Glucosamine 6-phosphate transport via proton symport): H+ [outside] + D-Glucosamine phosphate [outside] = H+ [inside] + D-Glucosamine phosphate [inside]
